sarcosine dehydrogenase
Rhea reaction RHEA:19793

Enzyme classification: EC 1.5.8.3, sarcosine dehydrogenase
Equation: (6S)-5,6,7,8-tetrahydrofolyl-(gamma-L-Glu)(n) + sarcosine + oxidized [electron-transfer flavoprotein] + H(+) = (6R)-5,10-methylenetetrahydrofolyl-(gamma-L-Glu)(n) + reduced [electron-transfer flavoprotein] + glycine
Participants:
- (6S)-5,6,7,8-tetrahydrofolyl-(gamma-L-Glu)(n): POLYMER:14738; formula C14H15N6O3(C5H6NO3)n, charge (-1)(-1)n; polymer of CHEBI:141005
- sarcosine [sarcosine zwitterion]: CHEBI:57433; formula C3H7NO2, charge 0; SMILES C[NH2+]CC(=O)[O-]
- oxidized [electron-transfer flavoprotein]: GENERIC:10685; reactive part FAD (CHEBI:57692)
- H(+) [hydron]: CHEBI:15378; formula H, charge 1; SMILES [H+]
- (6R)-5,10-methylenetetrahydrofolyl-(gamma-L-Glu)(n): POLYMER:13257; formula C15H15N6O3(C5H6NO3)n, charge (-1)(-1)n; polymer of CHEBI:136572
- reduced [electron-transfer flavoprotein]: GENERIC:10686; reactive part FADH2 (CHEBI:58307)
- glycine [glycine zwitterion]: CHEBI:57305; formula C2H5NO2, charge 0; SMILES [NH3+]CC(=O)[O-]
Status: approved, chemically balanced.
Gene Ontology function: GO:0008480 sarcosine dehydrogenase activity
Cross-references: MetaCyc RXN-22741; KEGG R00611

Enzymes curated in Swiss-Prot (3 proteins, 3 organisms):
- Homo sapiens (Human): SARDH, Sarcosine dehydrogenase, mitochondrial (Q9UL12; physiological direction left-to-right; by similarity)
- Mus musculus (Mouse): Sardh, Sarcosine dehydrogenase, mitochondrial (Q99LB7; physiological direction left-to-right; by similarity)
- Rattus norvegicus (Rat): Sardh, Sarcosine dehydrogenase, mitochondrial (Q64380; physiological direction left-to-right; curator inference; PMID:6163778)

Literature: PMID:13716069, PMID:13895406, PMID:6180732, PMID:6163778
